archazolid B
Homo sapiens, Comparative Toxicogenomics Database, MeSH C519728

Archazolid B results in increased expression of mRNA:
- ACAT2, ALDOC, ANGPTL4, ATF3, C11orf96, CA9, CEMIP, CPA4, CRYM, DDIT3, DEPP1, DHCR24, EBP, FDFT1, FDPS, HMGCR, HMGCS1, IGFBP1, IGFBP3, IL36B, IL6, INSIG1, INSIG2, LDLR, LSS, MSMO1, MVD, MVK, NDRG1, NPC1, NPC2, NSDHL, PTGS2, SC5D, SLC2A3, SPINK1, SQLE, TRIB3, ZP1 (PMID 25218289)

Archazolid B results in decreased expression of mRNA:
- ABCA1, CCL2, CCN1, CCNB1, CDC20, COL1A1, COL1A2, DDX10, DIO2, DIRAS3, EFEMP1, ENC1, FJX1, FST, HOPX, ID1, ID3, KRT80, LRRN3, LYPD1, MYLIP, NDP, RRS1, TMEM244, TNFRSF21, TSC22D1 (PMID 25218289)

Effects on cell and tissue processes:
- archazolid B results in decreased cell population proliferation, in Brain, Neuroglia, Cell Line, Tumor (PMID 25218289)
